A biochemical reaction

Equation:
S-Adenosyl-L-methionine + N-Methylethanolamine phosphate <=> S-Adenosyl-L-homocysteine + Phosphodimethylethanolamine

Compounds:
* S-Adenosyl-L-methionine (C00019, C15H22N6O5S)
* S-Adenosyl-L-homocysteine (C00021, C14H20N6O5S)
* N-Methylethanolamine phosphate (C01210, C3H10NO4P)
* Phosphodimethylethanolamine (C13482, C4H12NO4P)

Substrate-product pairs:
* S-Adenosyl-L-methionine / S-Adenosyl-L-homocysteine (RC00003)
* N-Methylethanolamine phosphate / Phosphodimethylethanolamine (RC00181)

Pathways:
* Glycerophospholipid metabolism (map00564)

Name of this reaction: S-adenosyl-L-methionine:methylethanolamine phosphate N-methyltransferase
KEGG reaction R06868

Enzymes:
* phosphoethanolamine N-methyltransferase (EC 2.1.1.103)

Orthologs:
* phosphoethanolamine N-methyltransferase (NMT, K05929): Arabidopsis PMEAMT, AT1G73600, XPL1

Cross-references:
* RHEA: 25324
